Flowchart of the computational modeling
Multiscale modeling reveals angiogenesis-induced drug resistance in brain tumors and predicts a synergistic drug combination targeting EGFR and VEGFR pathways. Weishan Liang, et al. BMC Bioinformatics. 2019;20(Suppl 7):203. PMC6509865, F2

Flowchart of the computational modeling. Our model encapsulates four biological scales: molecular, cellular, microenvironmental and tissue scales. At the molecular scale, the EGFR signaling pathway, cell cycle and VEGFR signaling pathway were considered; at the cellular scale, tumor cells switch their phenotypes and endothelial cells migrate, proliferate or die; at the microenvironment scale, growth factors, nutrients (glucose and oxygen) and chemical inhibitors diffuse and exchange; at the tissue scale, new blood vessels grow and branch to form a microvasculature network. Intracellular signaling pathways were described using ODEs, and microenvironmental factors were described with PDEs. Cellular phenotype switching was simulated using a rule-based algorithm that is determined by both signaling pathways and microenvironmental factors. The treatment effects of EGFR inhibitors and VEGFR inhibitors were integrated into the model based on their mechanisms of action

Text mining of the figure suggests these Homo sapiens genes: VEGFD, PGF, VEGFB, EGFR, FLT1, VEGFA, KDR, VEGFC, FLT4
